Reaction: beta-L-arabinopyranose (MNXM1369603) + Alcohols (MNXM491162) = Beta-L-arabinosides (MNXM491982) + H2O (WATER)
Not balanced or not checked.
Compounds:
- beta-L-arabinopyranose (MNXM1369603; chebi:40886), C5H10O5, charge 0, SMILES O[C@@H]1[C@@H](O)[C@@H](O)OC[C@@H]1O
- Alcohols (MNXM491162; seedM:cpd22318), HO*, charge 0, SMILES [*]O[H]
- Beta-L-arabinosides (MNXM491982; seedM:cpd22457), C5H9O5*, charge 0, SMILES [*]O[C@H]1OC[C@H](O)[C@H](O)[C@H]1O
- H2O (WATER; mnx:WATER), H2O, charge 0, SMILES [H]O[H]

The same reaction in each source database:
- ModelSEED: H2O + Beta-L-arabinosides = Alcohols + beta-L-arabinopyranose

Names: non-reducing end beta-L-arabinopyranosidase
EC numbers: 3.2.1.88 (non-reducing end beta-L-arabinopyranosidase)
Source identifiers: ModelSEED rxn43690
MetaNetX MNXR185310
